# Prkcb, protein kinase C, beta (Mus musculus)

Lipid-related gene in the LIPID MAPS Proteome Database (LMP001177). Gene ID 18751. UniProt P68404.

Synonyms: A130082F03Rik; PKC-Beta; Pkcb; Prkcb1; Prkcb2
Alternate names: protein kinase C beta type; PKC-B; protein kinase C beta-II; protein kinase C, beta 1
Map Location: 7 F3 7 65.75 cM
EC Number: 2.7.11.13
Catalytic Activity: ATP + a protein = ADP + a phosphoprotein.
Cofactor: Name=Ca(2+); Xref=ChEBI:CHEBI:29108; Evidence={ECO:0000250}; Note=Binds 3 Ca(2+) ions per subunit. The ions are bound to the C2 domain. {ECO:0000250};
Disruption Phenotype: Mice develop an immunodeficiency characterized by impaired humoral immune responses and reduced cellular responses of B-cells similar to X-linked immunodeficiency (Xid). Mice are unable to activate NF-kappa-B and promote cell survival in B-cells upon BCR signaling, or even in mast cells. B- cells fail to recruit the I-kappa-B kinase (IKK) complex into lipid rafts, activate IKK, degrade I-kappa-B or up-regulate NF- kappa-B-dependent survival signals. Moreover, mutant animals are hyperphagic and exhibit higher food intake and reduced feed efficiency versus wild type. Mice are considerably leaner and display markedly decreased size of white fat depots. Triglyceride content in the liver and skeletal muscle is also significantly low. {ECO:0000269 PubMed:12118249, ECO:0000269 PubMed:17962198, ECO:0000269 PubMed:8670417}.
Enzyme Regulation: Classical (or conventional) PKCs (PRKCA, PRKCB and PRKCG) are activated by calcium and diacylglycerol (DAG) in the presence of phosphatidylserine. Three specific sites; Thr-500 (activation loop of the kinase domain), Thr-642 (turn motif) and Ser-661 (hydrophobic region), need to be phosphorylated for its full activation. Specifically inhibited by enzastaurin (LY317615) (By similarity). {ECO:0000250}.
Function: Calcium-activated, phospholipid- and diacylglycerol (DAG)-dependent serine/threonine-protein kinase involved in various cellular processes such as regulation of the B-cell receptor (BCR) signalosome, oxidative stress-induced apoptosis, androgen receptor-dependent transcription regulation, insulin signaling and endothelial cells proliferation. Plays a key role in B-cell activation by regulating BCR-induced NF-kappa-B activation. Mediates the activation of the canonical NF-kappa-B pathway (NFKB1) by direct phosphorylation of CARD11/CARMA1 at 'Ser-559', 'Ser-644' and 'Ser-652'. Phosphorylation induces CARD11/CARMA1 association with lipid rafts and recruitment of the BCL10-MALT1 complex as well as MAP3K7/TAK1, which then activates IKK complex, resulting in nuclear translocation and activation of NFKB1. Plays a direct role in the negative feedback regulation of the BCR signaling, by down-modulating BTK function via direct phosphorylation of BTK at 'Ser-180', which results in the alteration of BTK plasma membrane localization and in turn inhibition of BTK activity. Involved in apoptosis following oxidative damage: in case of oxidative conditions, specifically phosphorylates 'Ser-36' of isoform p66Shc of SHC1, leading to mitochondrial accumulation of p66Shc, where p66Shc acts as a reactive oxygen species producer. Acts as a coactivator of androgen receptor (ANDR)-dependent transcription, by being recruited to ANDR target genes and specifically mediating phosphorylation of 'Thr-6' of histone H3 (H3T6ph), a specific tag for epigenetic transcriptional activation that prevents demethylation of histone H3 'Lys-4' (H3K4me) by LSD1/KDM1A. In insulin signaling, may function downstream of IRS1 in muscle cells and mediate insulin-dependent DNA synthesis through the RAF1- MAPK/ERK signaling cascade. May participate in the regulation of glucose transport in adipocytes by negatively modulating the insulin-stimulated translocation of the glucose transporter SLC2A4/GLUT4. Under high glucose in pancreatic beta-cells, is probably involved in the inhibition of the insulin gene transcription, via regulation of MYC expression. In endothelial cells, activation of PRKCB induces increased phosphorylation of RB1, increased VEGFA-induced cell proliferation, and inhibits PI3K/AKT-dependent nitric oxide synthase (NOS3/eNOS) regulation by insulin, which causes endothelial dysfunction. Also involved in triglyceride homeostasis. Phosphorylates ATF2 which promotes cooperation between ATF2 and JUN, activating transcription (By similarity). {ECO:0000250}.
Ptm: Phosphorylation on Thr-500 within the activation loop renders it competent to autophosphorylate. Subsequent autophosphorylation of Thr-642 maintains catalytic competence, and autophosphorylation on Ser-661 appears to release the kinase into the cytosol. Autophosphorylation on other sites i.e. in the N-terminal and hinge regions have no effect on enzyme activity (By similarity). Phosphorylation at Tyr-662 by SYK induces binding with GRB2 and contributes to the activation of MAPK/ERK signaling cascade. {ECO:0000250, ECO:0000269 PubMed:12881490}.
Similarity: Belongs to the protein kinase superfamily. AGC Ser/Thr protein kinase family. PKC subfamily. {ECO:0000305}.
Similarity: Contains 1 AGC-kinase C-terminal domain. {ECO:0000305}.
Similarity: Contains 1 C2 domain. {ECO:0000255 PROSITE- ProRule:PRU00041}.
Similarity: Contains 1 protein kinase domain. {ECO:0000255 PROSITE-ProRule:PRU00159}.
Similarity: Contains 2 phorbol-ester/DAG-type zinc fingers. {ECO:0000255 PROSITE-ProRule:PRU00226}.
Subcellular Location: Cytoplasm {ECO:0000250}. Nucleus {ECO:0000250}. Membrane {ECO:0000250}; Peripheral membrane protein {ECO:0000250}.
Subunit: Interacts with PDK1. Interacts in vitro with PRKCBP1. Interacts with PHLPP1 and PHLPP2; both proteins mediate its dephosphorylation. Interacts with KDM1A/LSD1, PKN1 and ANDR (By similarity). {ECO:0000250}.
KEGG pathways: Inflammatory mediator regulation of TRP channels; Oxytocin signaling pathway; Ras signaling pathway; Thyroid hormone signaling pathway
GO function: androgen receptor binding (ISS); ATP binding (IEA); calcium channel regulator activity (IDA); chromatin binding (ISS); histone binding (ISS); histone kinase activity (H3-T6 specific) (ISS); ligand-dependent nuclear receptor transcription coactivator activity (ISS); protein kinase C activity (IDA); zinc ion binding (IEA)
GO process: apoptotic process (IEA); B cell activation (IMP); B cell receptor signaling pathway (IMP); calcium ion transport (IDA); cellular calcium ion homeostasis (IDA); cellular response to carbohydrate stimulus (IDA); histone H3-T6 phosphorylation (ISS); intracellular signal transduction (IEA); negative regulation of glucose transport (IMP); negative regulation of insulin receptor signaling pathway (ISS); positive regulation of angiogenesis (IMP); positive regulation of B cell receptor signaling pathway (IMP); positive regulation of I-kappaB kinase/NF-kappaB signaling (IMP); positive regulation of NF-kappaB transcription factor activity (IMP); positive regulation of vascular endothelial growth factor receptor signaling pathway (IMP); protein phosphorylation (IDA); regulation of transcription from RNA polymerase II promoter (ISS); transcription, DNA-templated (IEA)
GO component: cytoplasm (IDA); extracellular vesicular exosome (IEA); nucleus (ISS); plasma membrane (IEA)
Domains: AGC-kinase, C-terminal; C2 domain; Diacylglycerol/phorbol-ester binding; Protein kinase C, alpha/beta/gamma types; Protein kinase C-like, phorbol ester/diacylglycerol-binding domain; Protein kinase domain; Protein kinase, ATP binding site; Protein kinase, C-terminal; Protein kinase-like domain; Serine/threonine-protein kinase, active site; Serine/threonine/dual specificity protein kinase, catalytic domain